# FMN regulon

Organism: Cupriavidus taiwanensis
Source: RegPrecise 3
Regulator type: RNA regulatory element
Size: 1 genes in 1 operons
Method: comparative genomics reconstruction; positions are relative to the first gene's start codon

Regulated operons:
- ribB. Element: TACGTCTTCAGGGCG... at -326 (score 98.7). Genes: ribB (RALTA_B1130): 3,4-dihydroxy-2-butanone 4-phosphate synthase.

Biological process: Riboflavin biosynthesis
Effector: Flavin mononucleotide
Regulator family: RF00050
Regulog: FMN - Ralstonia
